pyrimidine deoxyribonucleotides de novo biosynthesis IV (MetaCyc pathway; reactions matched in BKMS-react)

1. 5,10-methylenetetrahydrofolate + dUMP = dihydrofolate + dTMP
   enzyme: thymidylate synthase (EC 2.1.1.45) [Homo sapiens TYMS; Mus musculus Tyms; Saccharomyces cerevisiae S288C CDC21; Escherichia coli K-12 thyA; Arabidopsis thaliana THY-1, THY-2; Bacillus subtilis subsp. subtilis str. 168 thyA1, thyA2]
   note: natural substrates
   ids: KEGG R02101; MetaCyc THYMIDYLATESYN-RXN; SABIO-RK 88; BRENDA BR43900,BS319728
2. ATP + thiamine phosphate = ADP + thiamine diphosphate
   enzyme: thymidine kinase (EC 2.7.1.21) [Homo sapiens TK1, TK2; Mus musculus Tk1, Tk2; Escherichia coli K-12 tdk; Arabidopsis thaliana TK1A, TK1B; Bacillus subtilis subsp. subtilis str. 168 tdk]; T2-induced deoxynucleotide kinase (EC 2.7.4.12); (deoxy)nucleoside-phosphate kinase (EC 2.7.4.13); thiamine-phosphate kinase (EC 2.7.4.16) [Escherichia coli K-12 thiL; Bacillus subtilis subsp. subtilis str. 168 thiL]; adenylate kinase (EC 2.7.4.3) [Homo sapiens AK1, AK2, AK5, AK6, AK7, AK8; Mus musculus Ak1, Ak2, Ak5, Ak6, Ak7, Ak8; Saccharomyces cerevisiae S288C ADK1, FAP7; Escherichia coli K-12 adk; Arabidopsis thaliana ADK, At5g47840, ADK2, ADK1, At5g35170, At2g39270, AAK6, At3g01820; Bacillus subtilis subsp. subtilis str. 168 adk]; nucleoside-phosphate kinase (EC 2.7.4.4) [Homo sapiens AK1, AK4, AK9; Mus musculus Ak1, Ak4, Ak9]; guanylate kinase (EC 2.7.4.8) [Homo sapiens GUK1; Mus musculus Guk1; Saccharomyces cerevisiae S288C GUK1; Escherichia coli K-12 gmk; Arabidopsis thaliana GK-1, GK-2, GK3; Bacillus subtilis subsp. subtilis str. 168 gmk]; dTMP kinase (EC 2.7.4.9) [Homo sapiens DTYMK; Mus musculus Dtymk; Saccharomyces cerevisiae S288C CDC8; Escherichia coli K-12 tmk; Arabidopsis thaliana ZEU1; Bacillus subtilis subsp. subtilis str. 168 tmk]
   note: natural substrates
   ids: KEGG R00617,R02094; MetaCyc DTMPKI-RXN,THI-P-KIN-RXN; SABIO-RK 1007,14622,91; BRENDA BR47844,BR48076
3. CTP + H2O + H+/in = CDP + phosphate + H+/out
   enzyme: nucleoside-triphosphate phosphatase (EC 3.6.1.15) [Homo sapiens SMPDL3A, DDX20, ENTPD4, ENTPD7, NTPCR; Mus musculus Smpdl3a, Ddx20, Entpd4, Entpd7, Ntpcr; Bacillus subtilis subsp. subtilis str. 168 ygaC]; thiamine-triphosphatase (EC 3.6.1.28) [Homo sapiens THTPA; Mus musculus Thtpa]; adenosinetriphosphatase (EC 3.6.1.3); apyrase (EC 3.6.1.5) [Homo sapiens ENTPD1, ENTPD2, ENTPD3, ENTPD8; Mus musculus Entpd1, Entpd2, Entpd3, Entpd8; Saccharomyces cerevisiae S288C YND1; Arabidopsis thaliana APY1, APY2, APY3, APY4, APY5, APY6, APY7]; nucleoside diphosphate phosphatase (EC 3.6.1.6) [Homo sapiens CANT1, ENTPD4, ENTPD5, ENTPD6; Mus musculus Cant1, Entpd4, Entpd5, Entpd6; Bacillus subtilis subsp. subtilis str. 168 ygaC]; nucleotide diphosphatase (EC 3.6.1.9) [Homo sapiens ASMTL, ENPP1, ENPP3, NUDT15; Mus musculus Enpp1, Enpp3, Nudt15; Saccharomyces cerevisiae S288C NPP1, NPP2, YOR111W; Escherichia coli K-12 yhdE, nudI; Bacillus subtilis subsp. subtilis str. 168 maf]; ATP-independent RNA helicase (EC 3.6.1.B17); RNA helicase (EC 3.6.4.13) [Homo sapiens AQR, DDX19A, DDX19B, DDX10, DDX17, DDX18, DDX1, DDX20, DDX21, DDX23, DDX24, DDX25; Mus musculus Aqr, Ddx19a, Ddx10, Ddx17, Ddx18, Ddx1, Ddx20, Ddx21, Ddx24, Ddx25, Ddx27, Ddx28; Saccharomyces cerevisiae S288C SLH1, BRR2, DBP10, DBP1, DBP2, DBP3, HCA4, DBP5, DBP6, DBP7, DBP8, DBP9; Escherichia coli K-12 dbpA, deaD, hrpA, hrpB, rhlB, rhlE, srmB; Arabidopsis thaliana At2g47680, At3g62310, At1g27900, At3g26560, MEE29, At4g16680, At4g18465, At4g01020, At5g10370, FAS4, At2g35920, At1g48650; Bacillus subtilis subsp. subtilis str. 168 cshA, cshB, dbpA, yfmL]; chaperonin ATPase (protein-folding, protecting from aggregation, protein stabilizing) (EC 3.6.4.B10); archaeal flagellar ATPase (EC 3.6.4.B6); proteasome ATPase (EC 5.6.1.5); DNA 5'-3' helicase (EC 5.6.2.3) [Homo sapiens DDX11, DNA2, ERCC2, BRIP1, HELB, TWNK, PIF1, UPF1, SETX, IGHMBP2, ZGRF1; Mus musculus Ddx11, Dna2, Ercc2, Brip1, Helb, Twnk, Pif1, Upf1, Setx, Ighmbp2, Zgrf1; Saccharomyces cerevisiae S288C CHL1, DNA2, HCS1, PIF1, RAD3, NAM7, RRM3, SEN1; Escherichia coli K-12 dinG, dnaB, recD, traI, yoaA; Arabidopsis thaliana XPD, JHS1, UPF1, At1g30680; Bacillus subtilis subsp. subtilis str. 168 dnaC, recD2, ypvA]; DNA 3'-5' helicase (EC 5.6.2.4) [Homo sapiens ASCC3, BLM, POLQ, ERCC3, FBH1, HELQ, HFM1, MCM8, MCM9, RECQL, RECQL4, RECQL5; Mus musculus Ascc3, Blm, Ercc3, Fbh1, Helq, Hfm1, Mcm8, Mcm9, Recql, Recql4, Recql5, Wrn; Saccharomyces cerevisiae S288C HFM1, HMI1, HRQ1, MPH1, SSL2, SGS1, SRS2; Escherichia coli K-12 helD, lhr, priA, recB, recG, recQ, rep, uvrD; Arabidopsis thaliana MCM8, MCM9, MER3, RECG1, RECQL2, RECQL1, RECQL3, RECQL4A, RECQL4B, RECQL5, RECQSIM, SRS2; Bacillus subtilis subsp. subtilis str. 168 addA, mrfA, pcrA, priA, recG, recQ, recS, yjcD]; H+-transporting two-sector ATPase (EC 7.1.2.2) [Homo sapiens ATP5F1B, ATP6V1A; Mus musculus Atp5f1b, Atp6v1a; Saccharomyces cerevisiae S288C ATP2, VMA1; Escherichia coli K-12 atpA, atpD, fliI; Arabidopsis thaliana atpA, At5g08670, At5g08690, At5g08680, atpB, VHA-A, YMF19; Bacillus subtilis subsp. subtilis str. 168 atpA, atpD, fliI]; ABC-type xenobiotic transporter (EC 7.6.2.2) [Homo sapiens ABCA3, ABCB5, ABCG2, ABCB1, ABCC1, ABCC2, ABCC3, ABCC4, ABCC5, ABCC10, ABCC11, RALBP1; Mus musculus Abca3, Abcb5, Abcg2, Abcb1a, Abcb1b, Abcc1, Abcc2, Abcc3, Abcc4, Abcc5, Abcc10, Ralbp1; Escherichia coli K-12 mdlA, mdlB; Arabidopsis thaliana ABCC10, ABCC11, ABCC12, ABCC13, ABCC14, ABCC15, ABCC1, ABCC2, ABCC3, ABCC4, ABCC5, ABCC6]; acid phosphatase (EC 3.1.3.2) [Homo sapiens ACP7, ACP5, ACP1, ACP2, ACP3; Mus musculus Acp7, Acp5, Acp1, Acp2, Acp3; Saccharomyces cerevisiae S288C PHO3, PHO5, PHO11, PHO12, DIA3, LTP1; Escherichia coli K-12 aphA; Arabidopsis thaliana PAP10, PAP11, PAP12, PAP13, PAP15, PAP17, PAP18, PAP19, PAP20, PAP21, PAP22, PAP23]; 5'-nucleotidase (EC 3.1.3.5) [Homo sapiens NT5C1A, NT5C1B, NT5C3A, NT5C3B, NT5C2, NT5E, ACP3; Mus musculus Nt5c1a, Nt5c1b, Nt5c3a, Nt5c3b, Nt5c2, Nt5e, Acp3; Saccharomyces cerevisiae S288C SMN1; Escherichia coli K-12 nagD, surE, ushA, yjjG, yrfG; Bacillus subtilis subsp. subtilis str. 168 yfkN, suhB, yutF]; 3-phytase (EC 3.1.3.8) [Bacillus subtilis subsp. subtilis str. 168 phy]; 2',3'-cyclic-nucleotide 2'-phosphodiesterase (EC 3.1.4.16) [Escherichia coli K-12 cpdB; Bacillus subtilis subsp. subtilis str. 168 yfkN, ymdB]; 2',3'-cyclic-nucleotide 3'-phosphodiesterase (EC 3.1.4.37) [Homo sapiens CNP; Mus musculus Cnp; Saccharomyces cerevisiae S288C CPD1; Arabidopsis thaliana At4g18930]
   note: natural substrates
   ids: KEGG R00569; MetaCyc RXN-12195; SABIO-RK 209; BRENDA BS141413
4. CDP + reduced thioredoxin = dCDP + oxidized thioredoxin + H2O
   enzyme: ribonucleoside-diphosphate reductase (EC 1.17.4.1) [Homo sapiens RRM1, RRM2B, RRM2; Mus musculus Rrm1, Rrm2b, Rrm2; Saccharomyces cerevisiae S288C RNR1, RNR2, RNR3, RNR4; Escherichia coli K-12 nrdA, nrdB, nrdE, nrdF; Arabidopsis thaliana RNR2B, RNR1, RNR2A, TSO2; Bacillus subtilis subsp. subtilis str. 168 nrdEB, nrdE, nrdF, yosP]; ribonucleoside-triphosphate reductase (thioredoxin) (EC 1.17.4.2)
   note: natural substrates
   ids: KEGG R02024; MetaCyc CDPREDUCT-RXN; SABIO-RK 240; BRENDA BS287792
5. ATP + dTDP = ADP + dTTP
   enzyme: nucleoside-diphosphate kinase (EC 2.7.4.6) [Homo sapiens CMPK2, AK1, AK4, AK5, AK7, AK8, AK9, CMPK1, NME6, NME1, NME2, NME3; Mus musculus Cmpk2, Ak1, Ak4, Ak5, Ak7, Ak8, Ak9, Cmpk1, Nme6, Nme1, Nme2, Nme3; Saccharomyces cerevisiae S288C YNK1; Escherichia coli K-12 ndk; Arabidopsis thaliana NDK1, NDPK2, NDPK3, NDK4, At1g17410; Bacillus subtilis subsp. subtilis str. 168 ndk]
   note: natural substrates
   ids: KEGG R02093; MetaCyc DTDPKIN-RXN; SABIO-RK 423; BRENDA BS358250
6. ATP + dCDP = ADP + dCTP
   enzyme: nucleoside-diphosphate kinase (EC 2.7.4.6) [Homo sapiens CMPK2, AK1, AK4, AK5, AK7, AK8, AK9, CMPK1, NME6, NME1, NME2, NME3; Mus musculus Cmpk2, Ak1, Ak4, Ak5, Ak7, Ak8, Ak9, Cmpk1, Nme6, Nme1, Nme2, Nme3; Saccharomyces cerevisiae S288C YNK1; Escherichia coli K-12 ndk; Arabidopsis thaliana NDK1, NDPK2, NDPK3, NDK4, At1g17410; Bacillus subtilis subsp. subtilis str. 168 ndk]
   note: natural substrates
   ids: KEGG R02326; MetaCyc DCDPKIN-RXN; SABIO-RK 422; BRENDA BS358245
7. dCTP + 2 H2O = dUMP + diphosphate + NH3
   enzyme: dCTP deaminase (dUMP-forming) (EC 3.5.4.30)
   note: natural substrates
   ids: KEGG R07307; MetaCyc 3.5.4.30-RXN; SABIO-RK 7649; BRENDA BR48302
Gene names in square brackets are Swiss-Prot proteins with that EC number.